GDP-L-fucose biosynthesis II (from L-fucose) (MetaCyc pathway; reactions matched in BKMS-react)

- fucokinase (EC 2.7.1.52) [Homo sapiens FCSK; Mus musculus Fcsk; Arabidopsis thaliana FKGP]: ATP + L-fucose = ADP + beta-L-fucose 1-phosphate
   note: natural substrates
   ids: KEGG R03161; MetaCyc FUCOKINASE-RXN; SABIO-RK 13169; BRENDA BR47786
- fucose-1-phosphate guanylyltransferase (EC 2.7.7.30) [Homo sapiens FPGT; Mus musculus Fpgt; Arabidopsis thaliana FKGP]: GTP + beta-L-fucose 1-phosphate = diphosphate + GDP-L-fucose
   note: natural substrates
   ids: KEGG R01951; MetaCyc 2.7.7.30-RXN; SABIO-RK 2000; BRENDA BR48079
Gene names in square brackets are Swiss-Prot proteins with that EC number.